Glycoprotein metabolism in Saccharomyces cerevisiae S288C
Subsystem of OptFlux repository model iTO977, a genome-scale metabolic model of Saccharomyces cerevisiae S288C. It holds 4 reactions and 16 genes.

1. Alpha-1,2 mannosyltransferase KTR1 (KTR1), EC 2.4.1.131
   beta-D-mannosyldiacetylchitobiosyldiphosphodolichol_C37H66N2O22P2 + 2 GDP-mannose_C16H25N5O16P2 -> alpha-D-mannosyl-beta-D-mannosyl-diacetylchitobiosyldiphosphodolichol_C53H92N2O27P2 + 2 GDP_C10H15N5O11P2  (cytoplasm)
   Genes: ((((((KTR4 [YBR199W] or KTR3 [YBR205W]) or KRE2 [YDR483W]) or YUR1 [YJL139C]) or KTR2 [YKR061W]) or KTR5 [YNL029C]) or KTR1 [YOR099W]) or KTR6 [YPL053C]

2. Dolichol kinase (SEC59), EC 2.7.1.108
   dolichol_C15H28O + CTP_C9H16N3O14P3 -> CDP_C9H15N3O11P2 + dolichyl phosphate  (cytoplasm)
   Genes: SEC59 [YMR013C]

3. Dolichol-phosphate mannosyltransferase (DPM1), EC 2.4.1.83
   dolichyl phosphate + GDP-mannose_C16H25N5O16P2 -> GDP_C10H15N5O11P2 + dolichyl phosphate D-mannose_C31H55O9P  (cytoplasm)
   Genes: DPM1 [YPR183W]

4. Dolichyl-phosphate-mannose--protein mannosyltransferase 1 (PMT1), EC 2.4.1.109
   dolichyl phosphate D-mannose_C31H55O9P -> mannan_C6H10O5 + dolichyl phosphate  (cytoplasm)
   Genes: ((((PMT2 [YAL023C] or PMT5 [YDL093W]) or PMT1 [YDL095W]) or PMT6 [YGR199W]) or PMT4 [YJR143C]) or PMT3 [YOR321W]